Organism: Fusarium boothii (Maize ear rot fungus)

Member: Trichodiene synthase, gene TRI5, UniProt Q8NIH3, EC 4.2.3.6
  (2E,6E)-farnesyl diphosphate = trichodiene + diphosphate [RHEA:12052]
  Function: TS is a member of the terpene cyclase group of enzymes. It catalyzes the isomerization and cyclization of farnesyl pyro-phosphate to form trichodiene, the first cyclic intermediate in the biosynthetic pathway for trichothecenes. It serves to branch trichothecene biosynthesis from the isoprenoid pathway.

Pathway: trichothecene biosynthesis (sesquiterpene biosynthesis) in Fusarium boothii (Maize ear rot fungus).
